RNA Polymerase I Transcription Termination

Organism: Homo sapiens
Source: Reactome R-HSA-73863; GO: termination of RNA polymerase I transcription (GO:0006363)

Termination of transcription by RNA polymerase I is a 4 step process. Initially TTF-1 binds the template rDNA. This complex pauses polymerase I allowing PTRF to interact with the quaternary complex releasing both pre-rRNA and Pol I from the template and TTF-1.
References, PMID: 14969726

Parent pathway: RNA Polymerase I Transcription

Steps in order:

Reaction 1: TTF-I binds to the Sal Box
Equation: TTF1 + Sal Box (U13369) (DNA) => TTF-I:Sal Box
Takes place in: nucleoplasm
As inferred from mouse cell models, the Transcription termination factor (TTF1, also known as TTF-1 and TTF-I) binds an 18 base pair sequence element known as the Sal Box found in multiple copies in the nontranscribed spacer downstream of the 28S rRNA coding region. This element is the termination signal for ribosomal gene transcription. Binding of TTF1 mediates the pausing of the elongating transcription complex. TTF1 has a relatively low affinity for purified DNA but binds cooperatively to chromatin. Oligomers of TTF1 interact in trans to bind adjacent intergenic regions and form loops of the rDNA. Binding of TTF1 to the Sal Box is also influenced by interaction of TTF1 with TIP5 and possibly other proteins.
Where:
  TTF-I:Sal Box = complex of TTF1, Sal Box (U13369) (DNA)
References, PMID: 7597036
Follows, from another pathway: Elongation of pre-rRNA transcript (in RNA Polymerase I Promoter Escape)
Next: step 2
Leads on, in another pathway, to: Nucleolar Remodelling Complex (NoRC) binds intergenic region of rDNA (in NoRC negatively regulates rRNA expression); Recruitment of ERCC6 (CSB), EHMT2 (G9a), and NuRD to the promoter of rRNA gene (in Activation of rRNA Expression by ERCC6 (CSB) and EHMT2 (G9a))

Reaction 2: Polymerase I Transcription Complex/Nascent Pre rRNA Complex pauses at the TTF-I:Sal Box
Equation: RNA Polymerase I promoter escape complex + TTF-I:Sal Box + nascent pre-rRNA transcript (RNA45S5) => RNA Polymerase I:rRNATranscript:TTF-1:Sal Box Complex
Takes place in: nucleoplasm
The Polymerase I promoter escape complex/with the now complete nascent pre rRNA transcript pauses at the TTF-I bound Sal Box (Reiter et al.2012).
Where:
  RNA Polymerase I promoter escape complex = complex of TFIIH, UBTF, Acetylated SL1, RNA Polymerase I Holoenzyme
  TFIIH = complex of GTF2H2, GTF2H5, ERCC2, ERCC3, GTF2H4, CAK, GTF2H1, GTF2H3
  CAK = complex of CDK7, MNAT1, CCNH
  Acetylated SL1 = complex of TBP, TAF1D, Ac-TAF1B, TAF1A, TAF1C
  Ac-TAF1B: with N6-acetyl-L-lysine
  RNA Polymerase I Holoenzyme = complex of POLR1D, CD3EAP (POLR1G), POLR1E, POLR2H, ZNRD1 (POLR1H), POLR2E, POLR2L, POLR2K, POLR1B, POLR1A, POLR1C, TWISTNB (POLR1F), POLR2F
  RNA Polymerase I:rRNATranscript:TTF-1:Sal Box Complex = complex of RNA Polymerase I promoter escape complex, TTF-I:Sal Box, nascent pre-rRNA transcript (RNA45S5)
References, PMID: 22805593
Next: step 3

Reaction 3: PTRF Binds the Polymerase I Transcription Complex/Nascent Pre rRNA Complex paused at the TTF-I:Sal Box
Equation: RNA Polymerase I:rRNATranscript:TTF-1:Sal Box Complex + PTRF (CAVIN1) => PTRF:Polymerase I/Nascent Pre rRNA Complex:TTF-I:Sal Box
Takes place in: nucleoplasm
Dissociation of paused ternary complexes requires the Polymerase I-transcript release factor (PTRF) a leucine zipper protein. PTRF is capable of dissociating ternary Pol I transcription complexes, interacting with both TTF-I and Pol I to mediate the release of both Pol I and nascent transcripts from the template.
Where:
  PTRF:Polymerase I/Nascent Pre rRNA Complex:TTF-I:Sal Box = complex of RNA Polymerase I:rRNATranscript:TTF-1:Sal Box Complex, PTRF (CAVIN1)
References, PMID: 9582279
Next: step 4

Reaction 4: Dissociation of PTRF:Polymerase I/Nascent Pre rRNA Complex:TTF-I:Sal Box
Equation: PTRF:Polymerase I/Nascent Pre rRNA Complex:TTF-I:Sal Box => RNA Polymerase I promoter escape complex + TTF1 + PTRF (CAVIN1) + nascent pre-rRNA transcript (RNA45S5)
Takes place in: nucleoplasm
PTRF binds the quaternary complex and mediates the dissociation of paused complex. PTRF interacts with the RNA polymerase I largest subunit (p194), TTF-I and the U-rich 3' end of the nascent pre-rRNA.
References, PMID: 9582279
Leads on, in another pathway, to: 47S pre-rRNA is nucleolytically processed at A' (01,A1), site A0, and site 02 (site 6) to yield 45S pre-rRNA (in Major pathway of rRNA processing in the nucleolus and cytosol); Box C/D snoRNP methylates ribonucleotides in pre-rRNA yielding 2'-O-methylribonucleotides (in rRNA modification in the nucleus and cytosol); Box H/ACA snoRNP transforms uridine to pseudouridine in pre-rRNA (in rRNA modification in the nucleus and cytosol)

Genes (33): CAVIN1, CCNH, CDK7, ERCC2, ERCC3, GTF2H1, GTF2H2, GTF2H3, GTF2H4, GTF2H5, MNAT1, POLR1A, POLR1B, POLR1C, POLR1D, POLR1E, POLR1F, POLR1G, POLR1H, POLR2E, POLR2F, POLR2H, POLR2K, POLR2L, RNA45S5, TAF1A, TAF1B, TAF1C, TAF1D, TBP, TTF1, U13369, UBTF